Organism: Salmonella typhimurium (strain LT2 / SGSC1412 / ATCC 700720)

Member: 5,10-methylenetetrahydrofolate reductase, gene metF (STM4105), UniProt P11003, EC 1.5.1.54
  (6R)-5,10-methylene-5,6,7,8-tetrahydrofolate + NADH + H(+) => (6S)-5-methyl-5,6,7,8-tetrahydrofolate + NAD(+) [RHEA:19821]
  Cofactors: FAD
  Function: Catalyzes the NADH-dependent reduction of 5,10-methylenetetrahydrofolate to 5-methyltetrahydrofolate. Is required to provide the methyl group necessary for methionine synthetase to convert homocysteine to methionine; the methyl group is given by 5-methyltetrahydrofolate.
  Evidence for the pathway: by similarity

Sub-pathway: L-homocysteine from L-cystathionine
Step 1 of 1: Cystathionine beta-lyase, gene metC (STM3161), UniProt P18949, EC 4.4.1.13
  L,L-cystathionine + H2O = L-homocysteine + pyruvate + NH4(+) [RHEA:13965]
  an S-substituted L-cysteine + H2O = a thiol + pyruvate + NH4(+) [RHEA:18121]
  Cofactors: pyridoxal 5'-phosphate
  Location: Cytoplasm
  Evidence for the pathway: by similarity

Sub-pathway: L-homoserine from L-aspartate
Step 2 of 3: Aspartate-semialdehyde dehydrogenase, gene asd (STM3539), UniProt P0A1F8, EC 1.2.1.11
  L-aspartate 4-semialdehyde + phosphate + NADP(+) = 4-phospho-L-aspartate + NADPH + H(+) [RHEA:24284]

Sub-pathway: L-methionine from L-homocysteine (MetE route)
Step 1 of 1: 5-methyltetrahydropteroyltriglutamate--homocysteine methyltransferase, gene metE (STM3965), UniProt Q9L6N1, EC 2.1.1.14
  5-methyltetrahydropteroyltri-L-glutamate + L-homocysteine = tetrahydropteroyltri-L-glutamate + L-methionine [RHEA:21196]
  Cofactors: Zn(2+)
  Function: Catalyzes the transfer of a methyl group from 5-methyltetrahydrofolate to homocysteine resulting in methionine formation.
  Evidence for the pathway: by sequence model

Sub-pathway: L-methionine from L-homocysteine (MetH route)
Step 1 of 1: Methionine synthase, gene metH (STM4188), UniProt P37586, EC 2.1.1.13
  (6S)-5-methyl-5,6,7,8-tetrahydrofolate + L-homocysteine = (6S)-5,6,7,8-tetrahydrofolate + L-methionine [RHEA:11172]
  Cofactors: methylcob(III)alamin, Zn(2+)

Sub-pathway: O-succinyl-L-homoserine from L-homoserine
Step 1 of 1: Homoserine O-succinyltransferase, gene metAS (STM4182), UniProt P37413, EC 2.3.1.46
  L-homoserine + succinyl-CoA = O-succinyl-L-homoserine + CoA [RHEA:22008]
  Location: Cytoplasm
  Function: Transfers a succinyl group from succinyl-CoA to L-homoserine, forming succinyl-L-homoserine.
  Evidence for the pathway: by sequence model

Pathway: L-methionine biosynthesis via de novo pathway (amino-acid biosynthesis) in Salmonella typhimurium (strain LT2 / SGSC1412 / ATCC 700720).
